Ortholog: linearmycin/streptolysin S transport system permease protein
KEGG ortholog K25142
Symbol: lnrN, sagI

## Functional classification
  KEGG Orthology (KO) > Brite Hierarchies > Protein families: signaling and cellular processes > Transporters
  Transporters > ABC transporters, prokaryotic type > ABC-2 type and other transporters > Linearmycin/streptolysin S transporer

## Genes in model organisms
  Bacillus subtilis subsp. subtilis 168: yfiN

## Cross-references
  COG: COG0842
  TC: 3.A.1.105

## References
  Stubbendieck RM and Straight PD. Linearmycins Activate a Two-Component Signaling System Involved in Bacterial Competition and Biofilm Morphology. J Bacteriol 199:e00186-17 (2017) doi:10.1128/JB.00186-17
  Yamamoto H et al. The Bacillus subtilis chromosome region near 78 degrees contains the genes encoding a new two-component system, three ABC transporters and a lipase. Gene 181:147-51 (1996) PMID:8973323
  Datta V et al. Mutational analysis of the group A streptococcal operon encoding streptolysin S and its virulence role in invasive infection. Mol Microbiol 56:681-95 (2005) doi:10.1111/j.1365-2958.2005.04583.x
